SynGO synapse annotation of Grk3
Organism: Rattus norvegicus
Type: Gene Ontology causal activity model
Rationale: Fig.7: "High-resolution light and electron microscopic localization of beta-ARK immunoreactivity in rat brain" - "Ultrastructurally, betaARK1 and betaARK2 immunoreactivities were present both in association with postsynaptic densities and, presynaptically, within axon terminals (Fig. 7). Postsynaptic and presynaptic localizations of betaARK1 and betaARK2 are both found in various brain regions, with postsynaptic distributions generally predominating. Subcellular distributions within the stiaturn are illustrated to emphasize that the betaARK isozymes may be presynaptic as well as postsynaptic.". Experimental description: - "High-resolution light and electron microscopic localization of @ARK immunoreactivity in rat brain. "
Gene products: Grk3

Annotated activities:
1. activity of Grk3 [PMID 1403099]
   occurs in: postsynaptic density (part of glutamatergic synapse (part of striatum)) [PMID 1403099]
2. activity of Grk3 [PMID 1403099]
   occurs in: postsynaptic density (part of glutamatergic synapse (part of neocortex)) [PMID 1403099]